Fabrication of Core–Shell-Structured Organic–Inorganic Hybrid Nanocatalyst for the Expedient Synthesis of Polysubstituted Oxazoles via Tandem Oxidative Cyclization Pathway
Fabrication of Core–Shell-Structured Organic–Inorganic Hybrid Nanocatalyst for the Expedient Synthesis of Polysubstituted Oxazoles via Tandem Oxidative Cyclization Pathway. Sriparna Dutta, et al. ACS Omega. 2017 Jun 30;2(6):2778-2791. PMC6640917, SF4

. Control Experiments for Probing Reaction Mechanism.
